Type: peptide

Targets:
- GAL1 receptor [GALR1] (antagonist; pKi 8.6-10.0; human; PMID 9808667, 9880084, 15944002)
- GAL1 receptor [Galr1] (antagonist; pKi 9.4-10.4; mouse; PMID 9271210, 9832122)
- GAL1 receptor [Galr1] (antagonist; pIC50 9.1; rat; PMID 9168941, 9108306)
- GAL1 receptor [GALR1] (antagonist; pIC50 9.3; human; PMID 9168941)
- GAL1 receptor [Galr1] (antagonist; pKi 8.0-8.4; rat; PMID 9305929, 9722565, 8750821)
- GAL2 receptor [Galr2] (antagonist; pKi 8.6; mouse; PMID 9832122)
- GAL2 receptor [Galr2] (antagonist; pKi 7.7-9.2; rat; PMID 9305929, 9722565, 9281594, 9405385, 9832122, 15944002)
- GAL2 receptor [Galr2] (antagonist; pIC50 8.6-8.7; rat; PMID 9427506, 9108306)
- GAL2 receptor [GALR2] (antagonist; pKi 8.4-8.8; human; PMID 9880084, 9480833)
- GAL2 receptor [GALR2] (antagonist; pEC50 7.8; human; PMID 9880084)
- GAL2 receptor [Galr2] (antagonist; pEC50 7.5; rat; PMID 9305929)
- GAL3 receptor [Galr3] (antagonist; pKi 7.1-7.3; rat; PMID 9722565, 9405385, 15944002)
- GAL3 receptor [GALR3] (antagonist; pKi 6.5-7.3; human; PMID 9722565, 9880084)

Ligand: M40